Curated chemical-gene interactions, Comparative Toxicogenomics Database
Organism: Chlorocebus aethiops

The compound results in increased activity of protein:
- CASP3 (PMID 20886113)

The compound results in increased expression of protein:
- TP53 (PMID 20886113)

Effects on cell and tissue processes:
- 3-(2,4-dichloro-5-methoxyphenyl)-2-sulfanyl-4(3H)-quinazolinone inhibits the reaction [the compound results in increased positive regulation of mitochondrial fission], in Kidney, Fibroblasts, Cell Line (PMID 18267088)
- the compound results in increased positive regulation of mitochondrial fission, in Kidney, Fibroblasts, Cell Line (PMID 18267088)

Compound: Staurosporine (MeSH D019311)
